# HRQ1

Organism: Saccharomyces cerevisiae S288C
Source: Gene Ontology annotations (SGD)

Activated targets (1):
- PSO2 (S000004745), DNA cross-link repair protein PSO2: target of enzyme activator activity, direct assay, during or as part of interstrand cross-link repair, PMID 32371399

Regulator gene: S000002699, ATP-dependent 3'-5' DNA helicase
